# naphthalene disulfonate 1,2-dioxygenase
KEGG reaction R07699

[Equation]
2-Naphthalenesulfonic acid + Oxygen <=> Naphthalene-1,2-diol + Sulfite

[Compounds]
  Oxygen (C00007, O2)
  Sulfite (C00094, H2SO3)
  Naphthalene-1,2-diol (C03012, C10H8O2)
  2-Naphthalenesulfonic acid (C16202, C10H8O3S)

[Substrate-product pairs]
  Naphthalene-1,2-diol / 2-Naphthalenesulfonic acid (RC01920)

[Pathways]
  Naphthalene degradation (map00626)

[Enzymes]
  (EC 1.14.99.-)

[Comment]
  incomplete reaction (unidentified donor)
